Left side:
- a plastoquinone: POLYMER:9562; formula C8H8O2(C5H8)n, charge (0)(0)n; polymer of CHEBI:17757
- NADH [NADH(2−)]: CHEBI:57945; formula C21H27N7O14P2, charge -2; SMILES NC(=O)C1=CN([C@@H]2O[C@H](COP(=O)([O-])OP(=O)([O-])OC[C@H]3O[C@@H](n4cnc5c(N)ncnc54)[C@H](O)[C@@H]3O)[C@@H](O)[C@H]2O)C=CC1
- n+1 x H(+) [hydron] (inside): CHEBI:15378; formula H, charge 1; SMILES [H+]
Right side:
- a plastoquinol: POLYMER:9561; formula C8H10O2(C5H8)n, charge (0)(0)n; polymer of CHEBI:62192
- NAD(+) [NAD(1−)]: CHEBI:57540; formula C21H26N7O14P2, charge -1; SMILES NC(=O)c1ccc[n+]([C@@H]2O[C@H](COP(=O)([O-])OP(=O)([O-])OC[C@H]3O[C@@H](n4cnc5c(N)ncnc54)[C@H](O)[C@@H]3O)[C@@H](O)[C@H]2O)c1
- n x H(+) [hydron] (outside): CHEBI:15378; formula H, charge 1; SMILES [H+]
Status: approved, transport across a membrane, chemically balanced.

Enzymes curated in Swiss-Prot (1703 proteins, 301 organisms):
- Pisum sativum (Garden pea) (Lathyrus oleraceus): ndhK, NAD(P)H-quinone oxidoreductase subunit K, chloroplastic (O98679; experimental; PMID:10202810, PMID:9448329); ndhF, NAD(P)H-quinone oxidoreductase subunit 5, chloroplastic (Q32905)
- Acanthospermum australe (Paraguayan starburr) (Melampodium australe): ndhI, NAD(P)H-quinone oxidoreductase subunit I, chloroplastic (Q8HVW3; by sequence model)
- Acaryochloris marina (strain MBIC 11017): ndhK2, NAD(P)H-quinone oxidoreductase subunit K 2 (A8ZK18; by sequence model); ndhB, NAD(P)H-quinone oxidoreductase subunit 2 (B0BYP3; by sequence model); ndhH, NAD(P)H-quinone oxidoreductase subunit H (B0BZ27; by sequence model); ndhO, NAD(P)H-quinone oxidoreductase subunit O (B0BZU2; by sequence model); ndhA, NAD(P)H-quinone oxidoreductase subunit 1 (B0BZW2; by sequence model); ndhI, NAD(P)H-quinone oxidoreductase subunit I (B0BZW3; by sequence model); ndhD, NAD(P)H-quinone oxidoreductase chain 4 (B0C4B4; by sequence model); ndhC, NAD(P)H-quinone oxidoreductase subunit 3 (B0C6C4; by sequence model); ndhJ, NAD(P)H-quinone oxidoreductase subunit J (B0C6C5; by sequence model); ndhL, NAD(P)H-quinone oxidoreductase subunit L (B0C6G0; by sequence model); ndhK1, NAD(P)H-quinone oxidoreductase subunit K 1 (B0C6I1; by sequence model); ndhM, NAD(P)H-quinone oxidoreductase subunit M (B0C8S5; by sequence model); ndhN, NAD(P)H-quinone oxidoreductase subunit N (B0CA85; by sequence model)
- Acmella radicans (Creeping spotflower): ndhI, NAD(P)H-quinone oxidoreductase subunit I, chloroplastic (Q8HVW2; by sequence model)
- Acorus calamus (Sweet flag): ndhB1, NAD(P)H-quinone oxidoreductase subunit 2 A, chloroplastic (P0CC21; by sequence model); ndhB2, NAD(P)H-quinone oxidoreductase subunit 2 B, chloroplastic (P0CC22; by sequence model); ndhH, NAD(P)H-quinone oxidoreductase subunit H, chloroplastic (Q3V4X8; by sequence model); ndhA, NAD(P)H-quinone oxidoreductase subunit 1, chloroplastic (Q3V4X9; by sequence model); ndhI, NAD(P)H-quinone oxidoreductase subunit I, chloroplastic (Q3V4Y0; by sequence model); ndhG, NAD(P)H-quinone oxidoreductase subunit 6, chloroplastic (Q3V4Y1); ndhE, NAD(P)H-quinone oxidoreductase subunit 4L, chloroplastic (Q3V4Y2; by sequence model); ndhD, NAD(P)H-quinone oxidoreductase chain 4, chloroplastic (Q3V4Y4); ndhF, NAD(P)H-quinone oxidoreductase subunit 5, chloroplastic (Q3V4Y7); ndhC, NAD(P)H-quinone oxidoreductase subunit 3, chloroplastic (Q3V529; by sequence model); ndhK, NAD(P)H-quinone oxidoreductase subunit K, chloroplastic (Q3V530; by sequence model); ndhJ, NAD(P)H-quinone oxidoreductase subunit J, chloroplastic (Q3V531; by sequence model)
- Acorus calamus var. americanus (American sweet flag) (Acorus americanus): ndhJ, NAD(P)H-quinone oxidoreductase subunit J, chloroplastic (A9LYA4; by sequence model); ndhK, NAD(P)H-quinone oxidoreductase subunit K, chloroplastic (A9LYA5; by sequence model); ndhC, NAD(P)H-quinone oxidoreductase subunit 3, chloroplastic (A9LYA6; by sequence model); ndhF, NAD(P)H-quinone oxidoreductase subunit 5, chloroplastic (A9LYE7); ndhD, NAD(P)H-quinone oxidoreductase chain 4, chloroplastic (A9LYF0; by sequence model); ndhE, NAD(P)H-quinone oxidoreductase subunit 4L, chloroplastic (A9LYF2; by sequence model); ndhG, NAD(P)H-quinone oxidoreductase subunit 6, chloroplastic (A9LYF3); ndhH, NAD(P)H-quinone oxidoreductase subunit H, chloroplastic (A9LYF6; by sequence model); ndhB1, NAD(P)H-quinone oxidoreductase subunit 2 A, chloroplastic (P0CC20; by sequence model); ndhB2, NAD(P)H-quinone oxidoreductase subunit 2 B, chloroplastic (P0CC30; by sequence model)
- Adenocaulon himalaicum (Trailplant): ndhF, NAD(P)H-quinone oxidoreductase subunit 5, chloroplastic (P51095)
- Adiantum capillus-veneris (Maidenhair fern): ndhH, NAD(P)H-quinone oxidoreductase subunit H, chloroplastic (Q85FG9; by sequence model); ndhA, NAD(P)H-quinone oxidoreductase subunit 1, chloroplastic (Q85FH0; by sequence model); ndhI, NAD(P)H-quinone oxidoreductase subunit I, chloroplastic (Q85FH1; by sequence model); ndhG, NAD(P)H-quinone oxidoreductase subunit 6, chloroplastic (Q85FH2); ndhE, NAD(P)H-quinone oxidoreductase subunit 4L, chloroplastic (Q85FH3; by sequence model); ndhD, NAD(P)H-quinone oxidoreductase chain 4, chloroplastic (Q85FH5; by sequence model); ndhF, NAD(P)H-quinone oxidoreductase subunit 5, chloroplastic (Q85FH9); ndhC, NAD(P)H-quinone oxidoreductase subunit 3, chloroplastic (Q85FL5; by sequence model); ndhK, NAD(P)H-quinone oxidoreductase subunit K, chloroplastic (Q85FL6; by sequence model); ndhJ, NAD(P)H-quinone oxidoreductase subunit J, chloroplastic (Q85FL7; by sequence model); ndhB, NAD(P)H-quinone oxidoreductase subunit 2, chloroplastic (Q85FP1; by sequence model)
- Aethionema cordifolium (Lebanon stonecress): ndhJ, NAD(P)H-quinone oxidoreductase subunit J, chloroplastic (A4QJB8; by sequence model); ndhK, NAD(P)H-quinone oxidoreductase subunit K, chloroplastic (A4QJB9; by sequence model); ndhC, NAD(P)H-quinone oxidoreductase subunit 3, chloroplastic (A4QJC0; by sequence model); ndhF, NAD(P)H-quinone oxidoreductase subunit 5, chloroplastic (A4QJG3); ndhD, NAD(P)H-quinone oxidoreductase chain 4, chloroplastic (A4QJG6; by sequence model); ndhE, NAD(P)H-quinone oxidoreductase subunit 4L, chloroplastic (A4QJG8; by sequence model); ndhG, NAD(P)H-quinone oxidoreductase subunit 6, chloroplastic (A4QJG9); ndhI, NAD(P)H-quinone oxidoreductase subunit I, chloroplastic (A4QJH0; by sequence model); ndhA, NAD(P)H-quinone oxidoreductase subunit 1, chloroplastic (A4QJH1; by sequence model); ndhH, NAD(P)H-quinone oxidoreductase subunit H, chloroplastic (A4QJH2; by sequence model)
- Aethionema grandiflorum (Persian stone-cress): ndhJ, NAD(P)H-quinone oxidoreductase subunit J, chloroplastic (A4QJK2; by sequence model); ndhK, NAD(P)H-quinone oxidoreductase subunit K, chloroplastic (A4QJK3; by sequence model); ndhC, NAD(P)H-quinone oxidoreductase subunit 3, chloroplastic (A4QJK4; by sequence model); ndhF, NAD(P)H-quinone oxidoreductase subunit 5, chloroplastic (A4QJP7); ndhD, NAD(P)H-quinone oxidoreductase chain 4, chloroplastic (A4QJQ0; by sequence model); ndhE, NAD(P)H-quinone oxidoreductase subunit 4L, chloroplastic (A4QJQ2; by sequence model); ndhG, NAD(P)H-quinone oxidoreductase subunit 6, chloroplastic (A4QJQ3); ndhI, NAD(P)H-quinone oxidoreductase subunit I, chloroplastic (A4QJQ4; by sequence model); ndhA, NAD(P)H-quinone oxidoreductase subunit 1, chloroplastic (A4QJQ5; by sequence model); ndhH, NAD(P)H-quinone oxidoreductase subunit H, chloroplastic (A4QJQ6; by sequence model)
- Agrostis stolonifera (Creeping bentgrass): ndhJ, NAD(P)H-quinone oxidoreductase subunit J, chloroplastic (A1EA11; by sequence model); ndhK, NAD(P)H-quinone oxidoreductase subunit K, chloroplastic (A1EA12; by sequence model); ndhC, NAD(P)H-quinone oxidoreductase subunit 3, chloroplastic (A1EA13; by sequence model); ndhF, NAD(P)H-quinone oxidoreductase subunit 5, chloroplastic (A1EA56); ndhD, NAD(P)H-quinone oxidoreductase chain 4, chloroplastic (A1EA59; by sequence model); ndhE, NAD(P)H-quinone oxidoreductase subunit 4L, chloroplastic (A1EA61; by sequence model); ndhG, NAD(P)H-quinone oxidoreductase subunit 6, chloroplastic (A1EA62); ndhI, NAD(P)H-quinone oxidoreductase subunit I, chloroplastic (A1EA63; by sequence model); ndhA, NAD(P)H-quinone oxidoreductase subunit 1, chloroplastic (A1EA64; by sequence model); ndhH-A, NAD(P)H-quinone oxidoreductase subunit H, chloroplastic (A1EA65; by sequence model); ndhB1, NAD(P)H-quinone oxidoreductase subunit 2 A, chloroplastic (P0CC23; by sequence model); ndhB2, NAD(P)H-quinone oxidoreductase subunit 2 B, chloroplastic (P0CC24; by sequence model)
- Allium textile (Textile onion) (Allium reticulatum): ndhB, NAD(P)H-quinone oxidoreductase subunit 2, chloroplastic (Q67ID0; by sequence model)
- Amborella trichopoda: ndhB1, NAD(P)H-quinone oxidoreductase subunit 2 A, chloroplastic (P0CC25; by sequence model); ndhB2, NAD(P)H-quinone oxidoreductase subunit 2 B, chloroplastic (P0CC26; by sequence model); ndhD, NAD(P)H-quinone oxidoreductase chain 4, chloroplastic (Q70XV2; by sequence model); ndhH, NAD(P)H-quinone oxidoreductase subunit H, chloroplastic (Q70XV8; by sequence model); ndhA, NAD(P)H-quinone oxidoreductase subunit 1, chloroplastic (Q70XV9; by sequence model); ndhI, NAD(P)H-quinone oxidoreductase subunit I, chloroplastic (Q70XW0; by sequence model); ndhG, NAD(P)H-quinone oxidoreductase subunit 6, chloroplastic (Q70XW1); ndhE, NAD(P)H-quinone oxidoreductase subunit 4L, chloroplastic (Q70XW2; by sequence model); ndhF, NAD(P)H-quinone oxidoreductase subunit 5, chloroplastic (Q70XW6); ndhC, NAD(P)H-quinone oxidoreductase subunit 3, chloroplastic (Q70XZ8; by sequence model); ndhK, NAD(P)H-quinone oxidoreductase subunit K, chloroplastic (Q70XZ9; by sequence model); ndhJ, NAD(P)H-quinone oxidoreductase subunit J, chloroplastic (Q70Y00; by sequence model)
- Ambrosia trifida (Giant ragweed): ndhF, NAD(P)H-quinone oxidoreductase subunit 5, chloroplastic (Q31849); ndhI, NAD(P)H-quinone oxidoreductase subunit I, chloroplastic (Q8HVV8; by sequence model)
- Ananas comosus (Pineapple) (Ananas ananas): ndhB, NAD(P)H-quinone oxidoreductase subunit 2, chloroplastic (Q67IL7; by sequence model)
- Angiopteris evecta (Mule's foot fern) (Polypodium evectum): ndhJ, NAD(P)H-quinone oxidoreductase subunit J, chloroplastic (A2T336; by sequence model); ndhK, NAD(P)H-quinone oxidoreductase subunit K, chloroplastic (A2T337; by sequence model); ndhC, NAD(P)H-quinone oxidoreductase subunit 3, chloroplastic (A2T338; by sequence model); ndhF, NAD(P)H-quinone oxidoreductase subunit 5, chloroplastic (A2T379); ndhD, NAD(P)H-quinone oxidoreductase chain 4, chloroplastic (A2T383; by sequence model); ndhE, NAD(P)H-quinone oxidoreductase subunit 4L, chloroplastic (A2T385; by sequence model); ndhG, NAD(P)H-quinone oxidoreductase subunit 6, chloroplastic (A2T386); ndhI, NAD(P)H-quinone oxidoreductase subunit I, chloroplastic (A2T387; by sequence model); ndhA, NAD(P)H-quinone oxidoreductase subunit 1, chloroplastic (A2T388; by sequence model); ndhH, NAD(P)H-quinone oxidoreductase subunit H, chloroplastic (A2T389; by sequence model); ndhB1, NAD(P)H-quinone oxidoreductase subunit 2 A, chloroplastic (P0CC27; by sequence model); ndhB2, NAD(P)H-quinone oxidoreductase subunit 2 B, chloroplastic (P0CC28; by sequence model)
- Anthoceros angustus (Hornwort) (Anthoceros formosae): ndhB1, NAD(P)H-quinone oxidoreductase subunit 2 A, chloroplastic (P0CC29; by sequence model); ndhB2, NAD(P)H-quinone oxidoreductase subunit 2 B, chloroplastic (P0CC31; by sequence model); ndhK, NAD(P)H-quinone oxidoreductase subunit K, chloroplastic (Q31791; by sequence model); ndhC, NAD(P)H-quinone oxidoreductase subunit 3, chloroplastic (Q31792; by sequence model); ndhF, NAD(P)H-quinone oxidoreductase subunit 5, chloroplastic (Q859V1); ndhI, NAD(P)H-quinone oxidoreductase subunit I, chloroplastic (Q85A84; by sequence model); ndhE, NAD(P)H-quinone oxidoreductase subunit 4L, chloroplastic (Q85AQ3; by sequence model); ndhJ, NAD(P)H-quinone oxidoreductase subunit J, chloroplastic (Q85BB2; by sequence model); ndhD, NAD(P)H-quinone oxidoreductase chain 4, chloroplastic (Q85BG0); ndhA, NAD(P)H-quinone oxidoreductase subunit 1, chloroplastic (Q85BI5; by sequence model); ndhG, NAD(P)H-quinone oxidoreductase subunit 6, chloroplastic (Q85CT7); ndhH, NAD(P)H-quinone oxidoreductase subunit H, chloroplastic (Q85UU0; by sequence model)
- Aphanactis jamesoniana: ndhI, NAD(P)H-quinone oxidoreductase subunit I, chloroplastic (Q8HVV7; by sequence model)
- Arabidopsis thaliana (Mouse-ear cress): ndhB1, NAD(P)H-quinone oxidoreductase subunit 2 A, chloroplastic (P0CC32; by sequence model); ndhB2, NAD(P)H-quinone oxidoreductase subunit 2 B, chloroplastic (P0CC33; by sequence model); ndhD, NAD(P)H-quinone oxidoreductase chain 4, chloroplastic (P26288); ndhE, NAD(P)H-quinone oxidoreductase subunit 4L, chloroplastic (P26289; by sequence model); ndhC, NAD(P)H-quinone oxidoreductase subunit 3, chloroplastic (P56751; by sequence model); ndhF, NAD(P)H-quinone oxidoreductase subunit 5, chloroplastic (P56752); ndhH, NAD(P)H-quinone oxidoreductase subunit H, chloroplastic (P56753; by sequence model); ndhJ, NAD(P)H-quinone oxidoreductase subunit J, chloroplastic (P56754; by sequence model); ndhI, NAD(P)H-quinone oxidoreductase subunit I, chloroplastic (P56755; by sequence model); ndhK, NAD(P)H-quinone oxidoreductase subunit K, chloroplastic (P56756; by sequence model); ndhM, NAD(P)H-quinone oxidoreductase subunit M, chloroplastic (Q2V2S7; curator inference); ndhA, NAD(P)H-quinone oxidoreductase subunit 1, chloroplastic (Q37165; by sequence model); ndhU, NAD(P)H-quinone oxidoreductase subunit U, chloroplastic (Q84VQ4; curator inference); ndhG, NAD(P)H-quinone oxidoreductase subunit 6, chloroplastic (Q95695); ndhL, NAD(P)H-quinone oxidoreductase subunit L, chloroplastic (Q9CAC5; curator inference); ndhN, NAD(P)H-quinone oxidoreductase subunit N, chloroplastic (Q9LVM2; curator inference); ndhO, NAD(P)H-quinone oxidoreductase subunit O, chloroplastic (Q9S829; curator inference); ndhT, NAD(P)H-quinone oxidoreductase subunit T, chloroplastic (Q9SMS0; curator inference); ndhS, NAD(P)H-quinone oxidoreductase subunit S, chloroplastic (Q9T0A4; curator inference)
- Arabis hirsuta (Hairy rock-cress) (Turritis hirsuta): ndhJ, NAD(P)H-quinone oxidoreductase subunit J, chloroplastic (A4QK21; by sequence model); ndhK, NAD(P)H-quinone oxidoreductase subunit K, chloroplastic (A4QK22; by sequence model); ndhC, NAD(P)H-quinone oxidoreductase subunit 3, chloroplastic (A4QK23; by sequence model); ndhF, NAD(P)H-quinone oxidoreductase subunit 5, chloroplastic (A4QK67); ndhD, NAD(P)H-quinone oxidoreductase chain 4, chloroplastic (A4QK70; by sequence model); ndhE, NAD(P)H-quinone oxidoreductase subunit 4L, chloroplastic (A4QK72; by sequence model); ndhG, NAD(P)H-quinone oxidoreductase subunit 6, chloroplastic (A4QK73); ndhI, NAD(P)H-quinone oxidoreductase subunit I, chloroplastic (A4QK74; by sequence model); ndhA, NAD(P)H-quinone oxidoreductase subunit 1, chloroplastic (A4QK75; by sequence model); ndhH, NAD(P)H-quinone oxidoreductase subunit H, chloroplastic (A4QK76; by sequence model)
- Arnica dealbata (Mock leopardbane) (Whitneya dealbata): ndhI, NAD(P)H-quinone oxidoreductase subunit I, chloroplastic (Q8HVJ2; by sequence model)
- Arnica mollis (Hairy arnica): ndhI, NAD(P)H-quinone oxidoreductase subunit I, chloroplastic (Q8HVV6; by sequence model)
- Asparagus officinalis (Garden asparagus): ndhB, NAD(P)H-quinone oxidoreductase subunit 2, chloroplastic (Q67IC4; by sequence model)
- Athroisma gracile (Sphaeranthus gracilis): ndhF, NAD(P)H-quinone oxidoreductase subunit 5, chloroplastic (P51098)
- Athroisma gracile subsp. psyllioides (Athroisma psyllioides): ndhI, NAD(P)H-quinone oxidoreductase subunit I, chloroplastic (Q8HVV5; by sequence model)
- Atractylodes lancea (Atractylodes japonica): ndhF, NAD(P)H-quinone oxidoreductase subunit 5, chloroplastic (P51099)
- Atropa belladonna (Belladonna) (Deadly nightshade): ndhB1, NAD(P)H-quinone oxidoreductase subunit 2 A, chloroplastic (P0CC34; by sequence model); ndhB2, NAD(P)H-quinone oxidoreductase subunit 2 B, chloroplastic (P0CC35; by sequence model); ndhI, NAD(P)H-quinone oxidoreductase subunit I, chloroplastic (Q7FNR7; by sequence model); ndhE, NAD(P)H-quinone oxidoreductase subunit 4L, chloroplastic (Q7FNR8; by sequence model); ndhJ, NAD(P)H-quinone oxidoreductase subunit J, chloroplastic (Q7FNS9; by sequence model); ndhH, NAD(P)H-quinone oxidoreductase subunit H, chloroplastic (Q8S8U4; by sequence model); ndhA, NAD(P)H-quinone oxidoreductase subunit 1, chloroplastic (Q8S8U5; by sequence model); ndhG, NAD(P)H-quinone oxidoreductase subunit 6, chloroplastic (Q8S8U6); ndhD, NAD(P)H-quinone oxidoreductase chain 4, chloroplastic (Q8S8U7; by sequence model); ndhF, NAD(P)H-quinone oxidoreductase subunit 5, chloroplastic (Q8S8V0); ndhC, NAD(P)H-quinone oxidoreductase subunit 3, chloroplastic (Q8S8X0; by sequence model); ndhK, NAD(P)H-quinone oxidoreductase subunit K, chloroplastic (Q8S8X1; by sequence model)
- Avena fatua (Wild oats): ndhF, NAD(P)H-quinone oxidoreductase subunit 5, chloroplastic (P92230)
- Bahiopsis tomentosa (Tecote): ndhI, NAD(P)H-quinone oxidoreductase subunit I, chloroplastic (Q8HVJ5; by sequence model)
- Barbarea verna (Land cress) (Erysimum vernum): ndhJ, NAD(P)H-quinone oxidoreductase subunit J, chloroplastic (A4QKA8; by sequence model); ndhK, NAD(P)H-quinone oxidoreductase subunit K, chloroplastic (A4QKA9; by sequence model); ndhC, NAD(P)H-quinone oxidoreductase subunit 3, chloroplastic (A4QKB0; by sequence model); ndhF, NAD(P)H-quinone oxidoreductase subunit 5, chloroplastic (A4QKF4); ndhD, NAD(P)H-quinone oxidoreductase chain 4, chloroplastic (A4QKF7; by sequence model); ndhE, NAD(P)H-quinone oxidoreductase subunit 4L, chloroplastic (A4QKF9; by sequence model); ndhG, NAD(P)H-quinone oxidoreductase subunit 6, chloroplastic (A4QKG0); ndhI, NAD(P)H-quinone oxidoreductase subunit I, chloroplastic (A4QKG1; by sequence model); ndhA, NAD(P)H-quinone oxidoreductase subunit 1, chloroplastic (A4QKG2; by sequence model); ndhH, NAD(P)H-quinone oxidoreductase subunit H, chloroplastic (A4QKG3; by sequence model)
- Bebbia juncea (Sweetbush) (Carphephorus junceus): ndhI, NAD(P)H-quinone oxidoreductase subunit I, chloroplastic (Q8HVV3; by sequence model)
- Blepharispermum zanguebaricum: ndhI, NAD(P)H-quinone oxidoreductase subunit I, chloroplastic (Q8HVV2; by sequence model)
- Brachypodium distachyon (Purple false brome) (Trachynia distachya): ndhJ, NAD(P)H-quinone oxidoreductase subunit J, chloroplastic (B3TN54; by sequence model); ndhK, NAD(P)H-quinone oxidoreductase subunit K, chloroplastic (B3TN55; by sequence model); ndhC, NAD(P)H-quinone oxidoreductase subunit 3, chloroplastic (B3TN56; by sequence model); ndhF, NAD(P)H-quinone oxidoreductase subunit 5, chloroplastic (B3TN96); ndhE, NAD(P)H-quinone oxidoreductase subunit 4L, chloroplastic (B3TNA1; by sequence model); ndhG, NAD(P)H-quinone oxidoreductase subunit 6, chloroplastic (B3TNA2); ndhH, NAD(P)H-quinone oxidoreductase subunit H, chloroplastic (B3TNA5; by sequence model)
- Brachypodium pinnatum (Tor grass) (Bromus pinnatus): ndhF, NAD(P)H-quinone oxidoreductase subunit 5, chloroplastic (P92248)
- Brachypodium sylvaticum (False brome): ndhF, NAD(P)H-quinone oxidoreductase subunit 5, chloroplastic (P92251)
- Brassica napus (Rape): ndhB, NAD(P)H-quinone oxidoreductase subunit 2, chloroplastic (Q9XQ96; by sequence model)
- Buxus microphylla (Littleleaf boxwood) (Japanese boxwood): ndhJ, NAD(P)H-quinone oxidoreductase subunit J, chloroplastic (A6MM39; by sequence model); ndhK, NAD(P)H-quinone oxidoreductase subunit K, chloroplastic (A6MM40; by sequence model); ndhC, NAD(P)H-quinone oxidoreductase subunit 3, chloroplastic (A6MM41; by sequence model); ndhF, NAD(P)H-quinone oxidoreductase subunit 5, chloroplastic (A6MM84); ndhD, NAD(P)H-quinone oxidoreductase chain 4, chloroplastic (A6MM87; by sequence model); ndhE, NAD(P)H-quinone oxidoreductase subunit 4L, chloroplastic (A6MM89; by sequence model); ndhG, NAD(P)H-quinone oxidoreductase subunit 6, chloroplastic (A6MM90); ndhI, NAD(P)H-quinone oxidoreductase subunit I, chloroplastic (A6MM91; by sequence model); ndhH, NAD(P)H-quinone oxidoreductase subunit H, chloroplastic (A6MM93; by sequence model); ndhB1, NAD(P)H-quinone oxidoreductase subunit 2 A, chloroplastic (P0CC36; by sequence model); ndhB2, NAD(P)H-quinone oxidoreductase subunit 2 B, chloroplastic (P0CC37; by sequence model)
- Calea megacephala: ndhI, NAD(P)H-quinone oxidoreductase subunit I, chloroplastic (Q8HVV1; by sequence model)
- Calycanthus floridus var. glaucus (Eastern sweetshrub) (Calycanthus fertilis var. ferax): ndhB1, NAD(P)H-quinone oxidoreductase subunit 2 A, chloroplastic (P0CC38; by sequence model); ndhB2, NAD(P)H-quinone oxidoreductase subunit 2 B, chloroplastic (P0CC39; by sequence model); ndhH, NAD(P)H-quinone oxidoreductase subunit H, chloroplastic (Q7YJS8; by sequence model); ndhA, NAD(P)H-quinone oxidoreductase subunit 1, chloroplastic (Q7YJS9; by sequence model); ndhI, NAD(P)H-quinone oxidoreductase subunit I, chloroplastic (Q7YJT0; by sequence model); ndhG, NAD(P)H-quinone oxidoreductase subunit 6, chloroplastic (Q7YJT1); ndhE, NAD(P)H-quinone oxidoreductase subunit 4L, chloroplastic (Q7YJT2; by sequence model); ndhD, NAD(P)H-quinone oxidoreductase chain 4, chloroplastic (Q7YJT3; by sequence model); ndhF, NAD(P)H-quinone oxidoreductase subunit 5, chloroplastic (Q7YJT6); ndhC, NAD(P)H-quinone oxidoreductase subunit 3, chloroplastic (Q7YJW7; by sequence model); ndhK, NAD(P)H-quinone oxidoreductase subunit K, chloroplastic (Q7YJW8; by sequence model); ndhJ, NAD(P)H-quinone oxidoreductase subunit J, chloroplastic (Q7YJW9; by sequence model)
- Calyptocarpus vialis (Creeping Cinderella weed) (Synedrella vialis): ndhI, NAD(P)H-quinone oxidoreductase subunit I, chloroplastic (Q8HVV0; by sequence model)
- Capsella bursa-pastoris (Shepherd's purse) (Thlaspi bursa-pastoris): ndhJ, NAD(P)H-quinone oxidoreductase subunit J, chloroplastic (A4QKJ5; by sequence model); ndhK, NAD(P)H-quinone oxidoreductase subunit K, chloroplastic (A4QKJ6; by sequence model); ndhC, NAD(P)H-quinone oxidoreductase subunit 3, chloroplastic (A4QKJ7; by sequence model); ndhF, NAD(P)H-quinone oxidoreductase subunit 5, chloroplastic (A4QKP2); ndhD, NAD(P)H-quinone oxidoreductase chain 4, chloroplastic (A4QKP5; by sequence model); ndhE, NAD(P)H-quinone oxidoreductase subunit 4L, chloroplastic (A4QKP7; by sequence model); ndhG, NAD(P)H-quinone oxidoreductase subunit 6, chloroplastic (A4QKP8); ndhI, NAD(P)H-quinone oxidoreductase subunit I, chloroplastic (A4QKP9; by sequence model); ndhA, NAD(P)H-quinone oxidoreductase subunit 1, chloroplastic (A4QKQ0; by sequence model); ndhH, NAD(P)H-quinone oxidoreductase subunit H, chloroplastic (A4QKQ1; by sequence model)
- Capsicum baccatum (Peruvian pepper): ndhF, NAD(P)H-quinone oxidoreductase subunit 5, chloroplastic (Q31952)
- Carica papaya (Papaya): ndhJ, NAD(P)H-quinone oxidoreductase subunit J, chloroplastic (B1A938; by sequence model); ndhK, NAD(P)H-quinone oxidoreductase subunit K, chloroplastic (B1A939; by sequence model); ndhC, NAD(P)H-quinone oxidoreductase subunit 3, chloroplastic (B1A940; by sequence model); ndhF, NAD(P)H-quinone oxidoreductase subunit 5, chloroplastic (B1A981); ndhD, NAD(P)H-quinone oxidoreductase chain 4, chloroplastic (B1A984; by sequence model); ndhE, NAD(P)H-quinone oxidoreductase subunit 4L, chloroplastic (B1A986; by sequence model); ndhG, NAD(P)H-quinone oxidoreductase subunit 6, chloroplastic (B1A987); ndhH, NAD(P)H-quinone oxidoreductase subunit H, chloroplastic (B1A990; by sequence model); ndhB1, NAD(P)H-quinone oxidoreductase subunit 2 A, chloroplastic (P0CC40; by sequence model); ndhB2, NAD(P)H-quinone oxidoreductase subunit 2 B, chloroplastic (P0CC41; by sequence model)
- Carpenteria californica (Tree anemone): ndhF, NAD(P)H-quinone oxidoreductase subunit 5, chloroplastic (Q9TL56)
- Carthamus tinctorius (Safflower): ndhF, NAD(P)H-quinone oxidoreductase subunit 5, chloroplastic (Q32091)
- Ceratophyllum demersum (Rigid hornwort) (Coontail): ndhJ, NAD(P)H-quinone oxidoreductase subunit J, chloroplastic (A8SEA6; by sequence model); ndhK, NAD(P)H-quinone oxidoreductase subunit K, chloroplastic (A8SEA7; by sequence model); ndhC, NAD(P)H-quinone oxidoreductase subunit 3, chloroplastic (A8SEA8; by sequence model); ndhF, NAD(P)H-quinone oxidoreductase subunit 5, chloroplastic (A8SEF0); ndhD, NAD(P)H-quinone oxidoreductase chain 4, chloroplastic (A8SEF4; by sequence model); ndhE, NAD(P)H-quinone oxidoreductase subunit 4L, chloroplastic (A8SEF7; by sequence model); ndhG, NAD(P)H-quinone oxidoreductase subunit 6, chloroplastic (A8SEF8); ndhH, NAD(P)H-quinone oxidoreductase subunit H, chloroplastic (A8SEG2; by sequence model); ndhB1, NAD(P)H-quinone oxidoreductase subunit 2 A, chloroplastic (P0CC42; by sequence model); ndhB2, NAD(P)H-quinone oxidoreductase subunit 2 B, chloroplastic (P0CC43; by sequence model)
- Chaenactis santolinoides (Santolina pincushion): ndhI, NAD(P)H-quinone oxidoreductase subunit I, chloroplastic (Q8HVU9; by sequence model)
- Chaetosphaeridium globosum (Charophycean green alga) (Herposteiron globosum): ndhH, NAD(P)H-quinone oxidoreductase subunit H, chloroplastic (Q8M9T5; by sequence model); ndhA, NAD(P)H-quinone oxidoreductase subunit 1, chloroplastic (Q8M9T6; by sequence model); ndhI, NAD(P)H-quinone oxidoreductase subunit I, chloroplastic (Q8M9T7; by sequence model); ndhG, NAD(P)H-quinone oxidoreductase subunit 6, chloroplastic (Q8M9T8); ndhE, NAD(P)H-quinone oxidoreductase subunit 4L, chloroplastic (Q8M9T9; by sequence model); ndhD, NAD(P)H-quinone oxidoreductase chain 4, chloroplastic (Q8M9U1; by sequence model); ndhF, NAD(P)H-quinone oxidoreductase subunit 5, chloroplastic (Q8M9U5); ndhC, NAD(P)H-quinone oxidoreductase subunit 3, chloroplastic (Q8M9X8; by sequence model); ndhK, NAD(P)H-quinone oxidoreductase subunit K, chloroplastic (Q8M9X9; by sequence model); ndhJ, NAD(P)H-quinone oxidoreductase subunit J, chloroplastic (Q8M9Y0; by sequence model); ndhB, NAD(P)H-quinone oxidoreductase subunit 2, chloroplastic (Q8MA16; by sequence model)
- Chaetymenia peduncularis (Daisy): ndhI, NAD(P)H-quinone oxidoreductase subunit I, chloroplastic (Q8HVU8; by sequence model)
- Chamaechaenactis scaposa (Fullstem): ndhI, NAD(P)H-quinone oxidoreductase subunit I, chloroplastic (Q8HVU7; by sequence model)
- Chara vulgaris (Common stonewort): ndhH, NAD(P)H-quinone oxidoreductase subunit H, chloroplastic (Q1ACE3; by sequence model); ndhA, NAD(P)H-quinone oxidoreductase subunit 1, chloroplastic (Q1ACE4; by sequence model); ndhI, NAD(P)H-quinone oxidoreductase subunit I, chloroplastic (Q1ACE5; by sequence model); ndhG, NAD(P)H-quinone oxidoreductase subunit 6, chloroplastic (Q1ACE6); ndhE, NAD(P)H-quinone oxidoreductase subunit 4L, chloroplastic (Q1ACE7; by sequence model); ndhD, NAD(P)H-quinone oxidoreductase chain 4, chloroplastic (Q1ACE9; by sequence model); ndhF, NAD(P)H-quinone oxidoreductase subunit 5, chloroplastic (Q1ACF3); ndhC, NAD(P)H-quinone oxidoreductase subunit 3, chloroplastic (Q1ACK4; by sequence model); ndhK, NAD(P)H-quinone oxidoreductase subunit K, chloroplastic (Q1ACK5; by sequence model); ndhB, NAD(P)H-quinone oxidoreductase subunit 2, chloroplastic (Q1ACP1; by sequence model)
- Chloranthus spicatus (Chulantree) (Nigrina spicata): ndhJ, NAD(P)H-quinone oxidoreductase subunit J, chloroplastic (A6MMC5; by sequence model); ndhK, NAD(P)H-quinone oxidoreductase subunit K, chloroplastic (A6MMC6; by sequence model); ndhC, NAD(P)H-quinone oxidoreductase subunit 3, chloroplastic (A6MMC7; by sequence model); ndhH, NAD(P)H-quinone oxidoreductase subunit H, chloroplastic (A6MMH1; by sequence model); ndhI, NAD(P)H-quinone oxidoreductase subunit I, chloroplastic (A6MMH3; by sequence model); ndhG, NAD(P)H-quinone oxidoreductase subunit 6, chloroplastic (A6MMH4); ndhE, NAD(P)H-quinone oxidoreductase subunit 4L, chloroplastic (A6MMH5; by sequence model); ndhD, NAD(P)H-quinone oxidoreductase chain 4, chloroplastic (A6MMH7; by sequence model); ndhF, NAD(P)H-quinone oxidoreductase subunit 5, chloroplastic (A6MMI0); ndhB1, NAD(P)H-quinone oxidoreductase subunit 2 A, chloroplastic (P0CC44; by sequence model); ndhB2, NAD(P)H-quinone oxidoreductase subunit 2 B, chloroplastic (P0CC45; by sequence model)
- Chlorokybus atmophyticus (Soil alga): ndhK, NAD(P)H-quinone oxidoreductase subunit K, chloroplastic (A2CI36; by sequence model); ndhC, NAD(P)H-quinone oxidoreductase subunit 3, chloroplastic (A2CI37; by sequence model); ndhE, NAD(P)H-quinone oxidoreductase subunit 4L, chloroplastic (Q19V55; by sequence model); ndhG, NAD(P)H-quinone oxidoreductase subunit 6, chloroplastic (Q19V56); ndhI, NAD(P)H-quinone oxidoreductase subunit I, chloroplastic (Q19V57; by sequence model); ndhA, NAD(P)H-quinone oxidoreductase subunit 1, chloroplastic (Q19V58; by sequence model); ndhH, NAD(P)H-quinone oxidoreductase subunit H, chloroplastic (Q19V59; by sequence model); ndhF, NAD(P)H-quinone oxidoreductase subunit 5, chloroplastic (Q19V60); ndhD, NAD(P)H-quinone oxidoreductase chain 4, chloroplastic (Q19V61; by sequence model); ndhB, NAD(P)H-quinone oxidoreductase subunit 2, chloroplastic (Q19V78; by sequence model); ndhJ, NAD(P)H-quinone oxidoreductase subunit J, chloroplastic (Q19V88; by sequence model)
- Chromolepis heterophylla: ndhI, NAD(P)H-quinone oxidoreductase subunit I, chloroplastic (Q8HVU6; by sequence model)
- Cicer arietinum (Chickpea) (Garbanzo): ndhC, NAD(P)H-quinone oxidoreductase subunit 3, chloroplastic (B5LML1; by sequence model); ndhJ, NAD(P)H-quinone oxidoreductase subunit J, chloroplastic (B5LML3; by sequence model); ndhH, NAD(P)H-quinone oxidoreductase subunit H, chloroplastic (B5LMS0; by sequence model); ndhG, NAD(P)H-quinone oxidoreductase subunit 6, chloroplastic (B5LMS3); ndhE, NAD(P)H-quinone oxidoreductase subunit 4L, chloroplastic (B5LMS4; by sequence model); ndhF, NAD(P)H-quinone oxidoreductase subunit 5, chloroplastic (B5LMS9)
- Cichorium intybus (Chicory): ndhF, NAD(P)H-quinone oxidoreductase subunit 5, chloroplastic (Q32007)
- Citrus sinensis (Sweet orange) (Citrus aurantium var. sinensis): ndhB1, NAD(P)H-quinone oxidoreductase subunit 2 A, chloroplastic (P0CC46; by sequence model); ndhB2, NAD(P)H-quinone oxidoreductase subunit 2 B, chloroplastic (P0CC47; by sequence model); ndhH, NAD(P)H-quinone oxidoreductase subunit H, chloroplastic (Q09MC0; by sequence model); ndhA, NAD(P)H-quinone oxidoreductase subunit 1, chloroplastic (Q09MC1; by sequence model); ndhI, NAD(P)H-quinone oxidoreductase subunit I, chloroplastic (Q09MC2; by sequence model); ndhG, NAD(P)H-quinone oxidoreductase subunit 6, chloroplastic (Q09MC3); ndhE, NAD(P)H-quinone oxidoreductase subunit 4L, chloroplastic (Q09MC4; by sequence model); ndhD, NAD(P)H-quinone oxidoreductase chain 4, chloroplastic (Q09MC6; by sequence model); ndhF, NAD(P)H-quinone oxidoreductase subunit 5, chloroplastic (Q09MC9); ndhC, NAD(P)H-quinone oxidoreductase subunit 3, chloroplastic (Q09MH3; by sequence model); ndhK, NAD(P)H-quinone oxidoreductase subunit K, chloroplastic (Q09MH4; by sequence model); ndhJ, NAD(P)H-quinone oxidoreductase subunit J, chloroplastic (Q09MH5; by sequence model)
- Clibadium alatum (Clibadium laxum): ndhI, NAD(P)H-quinone oxidoreductase subunit I, chloroplastic (Q8HVU5; by sequence model)
- Coelogyne cristata (Orchid) (Cymbidium speciosissimum): ndhB, NAD(P)H-quinone oxidoreductase subunit 2, chloroplastic (Q67IG8; by sequence model)
- Coffea arabica (Arabian coffee): ndhJ, NAD(P)H-quinone oxidoreductase subunit J, chloroplastic (A0A338; by sequence model); ndhK, NAD(P)H-quinone oxidoreductase subunit K, chloroplastic (A0A339; by sequence model); ndhC, NAD(P)H-quinone oxidoreductase subunit 3, chloroplastic (A0A340; by sequence model); ndhF, NAD(P)H-quinone oxidoreductase subunit 5, chloroplastic (A0A382); ndhD, NAD(P)H-quinone oxidoreductase chain 4, chloroplastic (A0A385; by sequence model); ndhE, NAD(P)H-quinone oxidoreductase subunit 4L, chloroplastic (A0A387; by sequence model); ndhG, NAD(P)H-quinone oxidoreductase subunit 6, chloroplastic (A0A388); ndhI, NAD(P)H-quinone oxidoreductase subunit I, chloroplastic (A0A389; by sequence model); ndhA, NAD(P)H-quinone oxidoreductase subunit 1, chloroplastic (A0A390; by sequence model); ndhH, NAD(P)H-quinone oxidoreductase subunit H, chloroplastic (A0A391; by sequence model); ndhB1, NAD(P)H-quinone oxidoreductase subunit 2 A, chloroplastic (P0CC48; by sequence model); ndhB2, NAD(P)H-quinone oxidoreductase subunit 2 B, chloroplastic (P0CC49; by sequence model)

These participants make up RHEA:42608: a plastoquinone + NADH + (n+1) H(+)(in) = a plastoquinol + NAD(+) + n H(+)(out) (part 1 of 5)
